# oxalosuccinate carboxy-lyase (2-oxoglutarate-forming)
KEGG reaction R00268

## Equation
Oxalosuccinate <=> 2-Oxoglutarate + CO2

## Compounds
  CO2 (C00011, CO2)
  2-Oxoglutarate (C00026, C5H6O5)
  Oxalosuccinate (C05379, C6H6O7)

## Substrate-product pairs
  2-Oxoglutarate / Oxalosuccinate (RC00626)

## Pathways
  Citrate cycle (TCA cycle) (map00020)
  Metabolic pathways (map01100)
  Biosynthesis of secondary metabolites (map01110)
  Microbial metabolism in diverse environments (map01120)
  2-Oxocarboxylic acid metabolism (map01210)

## Modules
  Citrate cycle (TCA cycle, Krebs cycle) (M00009)
  Citrate cycle, first carbon oxidation, oxaloacetate => 2-oxoglutarate (M00010)
  Methylaspartate cycle (M00740)

## Enzymes
  isocitrate dehydrogenase (NADP+) (EC 1.1.1.42)

## Orthologs
  isocitrate dehydrogenase (IDH1, IDH2, K00031): human IDH1, IDH2; budding yeast IDP1, IDP2, IDP3; Arabidopsis ICDH, cICDH, AT5G14590; E. coli icd

## Comment
  the second step of two-step reaction (see R00267, R01899+R00268)
  following after R01899

## Cross-references
  RHEA: 19384
